Candidate Homo sapiens genes, from OCR of the figure and alias matching: PEBP1, MTOR, STAT3

Caption: Model depicting the complex signaling after H. pylori infection. The phosphorylation of STAT3 (1) and RKIP (2) occurs after infection. RKIP overexpression (3) abrogates H. pylori-mediated STAT3 phosphorylation. Rapamycin-mediated inhibition (4) of the mTOR pathway () results in the simultaneous inhibition of RKIP phosphorylation by H. pylori.
Paper: Role of Raf Kinase Inhibitor Protein in Helicobacter pylori-Mediated Signaling in Gastric Cancer. Liana Nisimova, et al. Crit Rev Oncog. ;19(6):469-481. PMC5755693, F11
Pathway figure: Model depicting the complex signaling after H
